Organism: Homo sapiens
Cofactors: Fe2+, Ascorbic acid

Subunits
Egl nine homolog 1 (EGLN1, UniProt Q9GZT9), EC 1.14.11.29. Cellular oxygen sensor that catalyzes, under normoxic conditions, the post-translational formation of 4-hydroxyproline in hypoxia-inducible factor (HIF) alpha proteins. Hydroxylates a specific proline found in each of the oxygen-dependent degradation (ODD) domains (N-terminal, NODD, and C-terminal, CODD) of HIF1A. Also hydroxylates HIF2A. Has a preference for the CODD site for both HIF1A and HIF1B. Hydroxylated HIFs are then targeted for proteasomal degradation via the von Hippel-Lindau ubiquitination complex. Under hypoxic conditions, the hydroxylation reaction is attenuated allowing HIFs to escape degradation resulting in their translocation to the nucleus, heterodimerization with HIF1B, and increased expression of hypoxy-inducible genes. EGLN1 is the most important isozyme under normoxia and, through regulating the stability of HIF1, involved in various hypoxia-influenced processes such as angiogenesis in retinal and cardiac functionality.
Egl nine homolog 2 (EGLN2, UniProt Q96KS0), EC 1.14.11.29. Cellular oxygen sensor that catalyzes, under normoxic conditions, the post-translational formation of 4-hydroxyproline in hypoxia-inducible factor (HIF) alpha proteins. Hydroxylates a specific proline found in each of the oxygen-dependent degradation (ODD) domains (N-terminal, NODD, and C-terminal, CODD) of HIF1A. Also hydroxylates HIF2A. Has a preference for the CODD site for both HIF1A and HIF2A. Hydroxylated HIFs are then targeted for proteasomal degradation via the von Hippel-Lindau ubiquitination complex. Under hypoxic conditions, the hydroxylation reaction is attenuated allowing HIFs to escape degradation resulting in their translocation to the nucleus, heterodimerization with HIF1B, and increased expression of hypoxy-inducible genes. EGLN2 is involved in regulating hypoxia tolerance and apoptosis in cardiac and skeletal muscle. Also regulates susceptibility to normoxic oxidative neuronal death.
Egl nine homolog 3 (EGLN3, UniProt Q9H6Z9), EC 1.14.11.29. Cellular oxygen sensor that catalyzes, under normoxic conditions, the post-translational formation of 4-hydroxyproline in hypoxia-inducible factor (HIF) alpha proteins. Hydroxylates a specific proline found in each of the oxygen-dependent degradation (ODD) domains (N-terminal, NODD, and C-terminal, CODD) of HIF1A. Also hydroxylates HIF2A. Has a preference for the CODD site for both HIF1A and HIF2A. Hydroxylation on the NODD site by EGLN3 appears to require prior hydroxylation on the CODD site. Hydroxylated HIFs are then targeted for proteasomal degradation via the von Hippel-Lindau ubiquitination complex. Under hypoxic conditions, the hydroxylation reaction is attenuated allowing HIFs to escape degradation resulting in their translocation to the nucleus, heterodimerization with HIF1B, and increased expression of hypoxy-inducible genes. EGLN3 is the most important isozyme in limiting physiological activation of HIFs (particularly HIF2A) in hypoxia. Also hydroxylates PKM in hypoxia, limiting glycolysis. Under normoxia, hydroxylates and regulates the stability of ADRB2. Regulator of cardiomyocyte and neuronal apoptosis. In cardiomyocytes, inhibits the anti-apoptotic effect of BCL2 by disrupting the BAX-BCL2 complex. In neurons, has a NGF-induced proapoptotic effect, probably through regulating CASP3 activity. Also essential for hypoxic regulation of neutrophilic inflammation. Plays a crucial role in DNA damage response (DDR) by hydroxylating TELO2, promoting its interaction with ATR which is required for activation of the ATR/CHK1/p53 pathway.

Reactions catalysed
Oxygen + Oxoglutaric acid + L-Proline => Carbon dioxide + Succinic acid + 4-Hydroxyproline

Enzyme or complex: prolyl hydroxylase